A compound

## Properties
* Formula: C39H39O22
* Exact mass: 859.1933
* Mol weight: 859.71

## Classification
* Lipids > PK  Polyketides > PK12 Flavonoids > PK1201 Anthocyanidins
* Phytochemical compounds > Flavonoids > Flavonoids > Anthocyanidins and anthocyanins
* Glycosides > O-glycosides > Anthocyanin glycosides > Glycosylated delphinidin

Name of this compound: Malonylawobanin
KEGG compound C08653

## Cross-references
* CAS: 88399-23-9
* PubChem: 10846
* ChEBI: 6665
* LIPIDMAPS: LMPK12010299
* KNApSAcK: C00006886
* NIKKAJI: J440.085B
